hydroxyclavatol = o-quinone methide + H2O
Rhea reaction RHEA:70083

Left side:
- hydroxyclavatol: CHEBI:188926; formula C10H12O4, charge 0; SMILES CC(=O)c1cc(C)c(O)c(CO)c1O
Right side:
- o-quinone methide [ortho-quinone methide]: CHEBI:188927; formula C10H10O3, charge 0; SMILES C=C1C(=O)C(C)=CC(C(C)=O)=C1O
- H2O [water]: CHEBI:15377; formula H2O, charge 0; SMILES O
Reaction SMILES (left to right): CC(=O)C1=C(O)C(CO)=C(O)C(C)=C1>>C=C1C(=O)C(C)=CC(C(C)=O)=C1O.[H]O[H]
Status: approved, chemically balanced.
Comment: This reaction can occur spontaneously.

Literature: PMID:30811183
